verbenone
Homo sapiens, Comparative Toxicogenomics Database, MeSH C052875

Interactions in context:
- CYP2A6 protein results in increased metabolism of verbenone (PMID 12867494)
- CYP2B6 protein results in increased metabolism of verbenone (PMID 12867494)
